Organism: Mus musculus

Receptors in cell-cell communication lists:
- Cd180 (CD180 antigen): listed by Baccin 2020, Cain 2020, LIANA mouse consensus, OmniPath ligrecextra, Skelly 2018; secreted ligand; curators' verdict: incorrect; PMID 21857663, 9763566, 21959264, 9686597

Ligand: Ly86
Protein name: Lymphocyte antigen 86